Pathway figure: MicroRNAs in pancreatic cancer metabolism
Paper: MicroRNAs in pancreatic cancer metabolism. Pankaj K. Singh, et al. Nat Rev Gastroenterol Hepatol. ;9(6):334-344. PMC4045488, Figure 1
Candidate Homo sapiens genes, from OCR of the figure and alias matching: MIR146A, MIR15A, SLC1A5, FAT1, CD36

Caption: The steps regulated by miRNAs are indicated by red bars. Metabolites are indicated in blue. All the metabolic pathways are italicized in bold. GLUT (Glucose Transporter), PPP (Pentose Phosphate Pathway), Glucose-6-P (Glucose-6-phosphate), AcCoA (Acetyl Coenzyme A), MCT1-4 (Monocarboxylate transporter 1-4), TCA cycle (Tricarboxylic Acid cycle), FA (Fatty Acid), and ETC (Electron Transport Chain), RTK (Receptor Tyrosine Kinase), PI3K (Phosphoinositide 3 Kinase), PTEN (Phosphatase and Tensin Homolog), LKB1 (Liver Kinase B1 or Serine Threonine Kinase 11), AMPK (5′ Adenosine Monophosphate-Activated Protein Kinase), mTORC1 (Mammalian Target of Rapamycin Complex1), eIF4E (eukaryotic translation Initiation Factor 4E), α-KG (alpha-KetoGlutarate).
